Cofactor biosynthesis: Thiamine (B1) in Synechococcus elongatus PCC 7942
Subsystem of iJB785, a genome-scale metabolic model of Synechococcus elongatus PCC 7942. It holds 11 reactions and 10 genes.

1. 4-amino-2-methyl-5-phosphomethylpyrimidine synthetase (AMPMS3)
   5-amino-1-(5-phospho-D-ribosyl)imidazole + S-Adenosyl-L-methionine <=> 4-Amino-2-methyl-5-phosphomethylpyrimidine + Carbon monoxide + 5'-Deoxyadenosine + Formate + 2 H+ + L-Methionine  (cytosol)
   Genes: SYNPCC7942_RS05625

2. Phosphomethylpyrimidine kinase (PMPK), EC 2.7.4.7
   4-Amino-2-methyl-5-phosphomethylpyrimidine + ATP => 2-Methyl-4-amino-5-hydroxymethylpyrimidine diphosphate + ADP  (cytosol)
   Genes: SYNPCC7942_RS12090
   MetaNetX MNXR143305

3. Thiamine-phosphate diphoshorylase (TMPPP_1)
   2-Methyl-4-amino-5-hydroxymethylpyrimidine diphosphate + 4-Methyl-5-[2-(phosphonooxy)ethyl]-1,3-thiazole-2-carboxylate + 2 H+ => CO2 + Diphosphate + Thiamin monophosphate  (cytosol)
   Genes: SYNPCC7942_RS05420

4. Thiamine-phosphate kinase (TMPK), EC 2.7.4.16
   ATP + Thiamin monophosphate => ADP + Thiamine diphosphate  (cytosol)
   Genes: SYNPCC7942_RS13045
   Rhea 15913, 15916; KEGG R00617; MetaNetX MNXR104907

5. Glycine oxidase (ThiO) (GLYCOX1)
   Glycine + O2 => Hydrogen peroxide + Iminoglycine  (cytosol)
   Genes: SYNPCC7942_RS12230

6. 1-deoxy-D-xylulose 5-phosphate:thiol sulfurtransferase (ThiG) (DXYTST)
   1-deoxy-D-xylulose 5-phosphate + Iminoglycine + Thiamine biosynthesis intermediate 5 => 2-[(2R,5Z)-2-Carboxy-4-methylthiazol-5(2H)-ylidene]ethyl phosphate + 2 H2O + H+ + Thiamine biosynthesis intermediate 1  (cytosol)
   Genes: SYNPCC7942_RS02935

7. Thiazole tautomerase (TenI) (THZT)
   2-[(2R,5Z)-2-Carboxy-4-methylthiazol-5(2H)-ylidene]ethyl phosphate => 4-Methyl-5-[2-(phosphonooxy)ethyl]-1,3-thiazole-2-carboxylate  (cytosol)
   Genes: SYNPCC7942_RS05420

8. ThiS adenylyltransferase sulfur carrier protein (THISAT)
   ATP + H+ + Thiamine biosynthesis intermediate 1 => Thiamine biosynthesis intermediate 4 + Diphosphate  (cytosol)
   Genes: SYNPCC7942_RS00800 and SYNPCC7942_RS05425

9. Thiamine biosynthesis step ThiI (THII)
   Thiamine biosynthesis intermediate 4 + IscS with bound sulfur + Nicotinamide adenine dinucleotide phosphate - reduced => AMP + Thiamine biosynthesis intermediate 2 + Nicotinamide adenine dinucleotide phosphate + Thiamine biosynthesis intermediate 5  (cytosol)
   Genes: SYNPCC7942_RS00800 and SYNPCC7942_RS05425

10. Cysteine desulfurase (CYSDES)
   L-Cysteine + Thiamine biosynthesis intermediate 2 => L-Alanine + H+ + IscS with bound sulfur  (cytosol)
   Genes: SYNPCC7942_RS02300 and SYNPCC7942_RS09790

11. Glycine oxidase (GLYCOX2)
   H2O + Iminoglycine => Glyoxylate + Ammonium  (cytosol)
   Genes: SYNPCC7942_RS12230